RHEA:52964: hyodeoxycholate + UDP-alpha-D-glucuronate = hyodeoxycholate 6-O-(beta-D-glucuronate) + UDP + H(+)

Left side:
- hyodeoxycholate: CHEBI:58875; formula C24H39O4, charge -1; SMILES C[C@H](CCC(=O)[O-])[C@H]1CC[C@H]2[C@@H]3C[C@H](O)[C@@H]4C[C@H](O)CC[C@]4(C)[C@H]3CC[C@]12C
- UDP-alpha-D-glucuronate [UDP-α-D-glucuronate(3−)]: CHEBI:58052; formula C15H19N2O18P2, charge -3; SMILES O=C([O-])[C@H]1O[C@H](OP(=O)([O-])OP(=O)([O-])OC[C@H]2O[C@@H](n3ccc(=O)[nH]c3=O)[C@H](O)[C@@H]2O)[C@H](O)[C@@H](O)[C@@H]1O
Right side:
- hyodeoxycholate 6-O-(beta-D-glucuronate) [hyodeoxycholate 6-O-(β-D-glucuronide)(2−)]: CHEBI:136905; formula C30H46O10, charge -2; SMILES C[C@H](CCC(=O)[O-])[C@H]1CC[C@H]2[C@@H]3C[C@H](O[C@@H]4O[C@H](C(=O)[O-])[C@@H](O)[C@H](O)[C@H]4O)[C@@H]4C[C@H](O)CC[C@]4(C)[C@H]3CC[C@]12C
- UDP [UDP(3−)]: CHEBI:58223; formula C9H11N2O12P2, charge -3; SMILES O=c1ccn([C@@H]2O[C@H](COP(=O)([O-])OP(=O)([O-])[O-])[C@@H](O)[C@H]2O)c(=O)[nH]1
- H(+) [hydron]: CHEBI:15378; formula H, charge 1; SMILES [H+]
Reaction SMILES (left to right): [H][C@@]12C[C@H](O)[C@]3([H])C[C@H](O)CC[C@]3(C)[C@@]1([H])CC[C@@]1(C)[C@@]2([H])CC[C@]1([H])[C@H](C)CCC(=O)[O-].O=C1C=CN([C@@H]2O[C@H](COP(=O)([O-])OP(=O)([O-])O[C@H]3O[C@H](C(=O)[O-])[C@@H](O)[C@H](O)[C@H]3O)[C@@H](O)[C@H]2O)C(=O)N1>>[H][C@@]12C[C@H](O[C@@H]3O[C@H](C(=O)[O-])[C@@H](O)[C@H](O)[C@H]3O)[C@]3([H])C[C@H](O)CC[C@]3(C)[C@@]1([H])CC[C@@]1(C)[C@@]2([H])CC[C@]1([H])[C@H](C)CCC(=O)[O-].O=C1C=CN([C@@H]2O[C@H](COP(=O)([O-])OP(=O)([O-])[O-])[C@@H](O)[C@H]2O)C(=O)N1.[H+]
Status: approved, chemically balanced.
Gene Ontology function: GO:0015020 glucuronosyltransferase activity
Specific form of: alcohol glucuronate acceptor + UDP-alpha-D-glucuronate = a beta-D-glucuronoside + UDP + H(+) (RHEA:63692)

Enzymes curated in Swiss-Prot (10 proteins, 5 organisms):
- Homo sapiens (Human): UGT2A2, UDP-glucuronosyltransferase 2A2 (P0DTE5; physiological direction left-to-right; experimental; PMID:23756265); UGT2B7, UDP-glucuronosyltransferase 2B7 (P16662; physiological direction left-to-right; experimental; PMID:23756265); UGT2A3, UDP-glucuronosyltransferase 2A3 (Q6UWM9; physiological direction left-to-right; experimental; PMID:18523138, PMID:19858781)
- Cavia porcellus (Guinea pig): UGT2A3, UDP-glucuronosyltransferase 2A3 (Q9R110; physiological direction left-to-right; by similarity)
- Mus musculus (Mouse): Ugt2a2, UDP-glucuronosyltransferase 2A2 (Q6PDD0; physiological direction left-to-right; by similarity); Ugt2a1, UDP-glucuronosyltransferase 2A1 (Q80X89; physiological direction left-to-right; by similarity); Ugt2a3, UDP-glucuronosyltransferase 2A3 (Q8BWQ1; physiological direction left-to-right; by similarity)
- Pongo abelii (Sumatran orangutan) (Pongo pygmaeus abelii): UGT2A3, UDP-glucuronosyltransferase 2A3 (Q5RFJ3; physiological direction left-to-right; by similarity)
- Rattus norvegicus (Rat): Ugt2a1, UDP-glucuronosyltransferase 2A1 (P36510; physiological direction left-to-right; by similarity); Ugt2b7, UDP-glucuronosyltransferase 2B7 (Q62789; physiological direction left-to-right; by similarity)

Literature: PMID:23756265
